ARHGEF12
Organism: Homo sapiens

Complexes listed under this subunit:
1. PLXNB1, ARHGEF12 [PDB; PDB:2os6]